# plasma membrane
Organism: Homo sapiens
Source: HumanCellMap, localization

Members (615):
1. ABCC1, ABCC5, ABCF2, ABI1, ABI2, ABL2, ABR, ACAP2, ACTA1, ACTC1, ACTN4, ADAM22, ADAM9, ADCY3, ADCY6, ADD1, ADD2, ADD3, ADGRL1, ADGRL2, ADIPOR1, AFDN, AGAP1, AGAP3, AHCYL1, AHCYL2, AKAP12, AKAP5, AKT2, ALCAM, AMER1, AMIGO2, AMOT, AMOTL1, ANK3, ANKRD50, ANLN, ANTXR1, ANTXR2, APC, APLP2, ARAF, ARAP2, ARC, ARF6, ARHGAP11A, ARHGAP12, ARHGAP18, ARHGAP29, ARHGAP31
2. ARHGAP35, ARHGAP39, ARHGAP5, ARHGDIA, ARHGEF1, ARHGEF11, ARHGEF12, ARHGEF16, ARHGEF18, ARHGEF2, ARHGEF26, ARHGEF6, ARHGEF7, ARVCF, ASIC1, ASXL2, ATP11A, ATP1A1, ATP1B3, ATP2B1, ATP2B4, ATP7A, ATP8B2, AURKA, AXIN1, BAIAP2, BAIAP2L1, BASP1, BCAR1, BCAR3, BCL9, BCR, BRAF, BRSK2, BSG, C1orf21, C2CD4C, C2CD5, CABLES1, CACHD1, CADM1, CALD1, CAP1, CARMIL1, CARMIL2, CASK, CASKIN2, CAV1, CAVIN1, CBARP
3. CCDC22, CCDC8, CCDC85C, CCDC88A, CCDC88C, CCM2, CCNY, CD2AP, CD44, CD99, CD99L2, CDC42BPA, CDC42BPB, CDC42EP1, CDC42EP4, CDCA3, CDH2, CDK14, CDK16, CDK17, CDK3, CDKL5, CELSR1, CELSR2, CEP89, CHM, CIBAR1, CIT, CLDN1, CLNS1A, CNN2, CNN3, CNNM3, CNNM4, CNP, COG7, CPNE3, CPNE8, CSNK1G2, CSNK1G3, CSPG4, CTDSP1, CTNNA1, CTNNAL1, CTNND1, CTTN, CXADR, CYFIP1, CYFIP2, DAB2IP
4. DAG1, DBN1, DCBLD1, DCUN1D3, DENND2C, DEPDC1, DEPDC1B, DGKD, DGKH, DIAPH1, DIAPH3, DIP2A, DLG1, DLG3, DLGAP4, DOCK1, DOCK11, DOCK5, DOCK7, DOCK9, DSC2, DSC3, DSG2, DST, DTNA, DZIP1, ECT2, EEF1E1, EEF2K, EEPD1, EFHD1, EFNB1, EFNB2, EFNB3, EFR3A, EFR3B, EGFR, EHD1, ENAH, EPB41, EPB41L1, EPB41L2, EPB41L3, EPB41L4B, EPB41L5, EPHA2, EPHA3, EPHA4, EPHA7, EPHB2
5. EPHB4, EPN1, EPRS1, EPS8, ERBB2, ERBIN, EVL, F11R, FAM111B, FAM171A1, FAM171A2, FAM171B, FAM234A, FAM83B, FARP1, FARP2, FCHO2, FERMT2, FGD1, FGD4, FGD6, FHOD1, FLOT2, FLRT3, FLVCR1, FMN2, FMNL2, FNBP1, FRMD4B, FRMD6, FRMPD4, FRS2, FSD1, FTSJ1, GAB1, GIT1, GIT2, GJC1, GNA11, GNA13, GNAI2, GNAI3, GPHN, GPRIN1, GPRIN3, GRIP1, GRWD1, H3-3A, HLA-A, HS1BP3
6. HSPA12A, HYCC1, IFNGR1, IGF1R, IGSF3, INPPL1, INSR, IQGAP1, IQGAP2, IQSEC1, IQSEC2, IRS2, IRS4, ITGA2, ITGA4, ITGA5, ITGA6, ITGAV, ITGB1, ITGB5, ITM2B, JAG1, JAM3, JCAD, JMY, JUP, KDELR2, KIAA0040, KIAA1217, KIDINS220, KIF26B, KIRREL1, KRIT1, LATS2, LCP1, LIMA1, LLGL1, LLGL2, LPP, LRCH3, LRRC1, LRRC4B, LRRC57, LRRC8A, LSR, LYN, LZTR1, LZTS1, LZTS2, LZTS3
7. MACF1, MAGI3, MAP2K1, MAP3K21, MAP3K9, MAP4K4, MAP4K5, MAPKAP1, MARCKS, MARCKSL1, MARK1, MARK2, MARK3, MARVELD2, MCAM, MCM10, MET, MFAP3L, MINK1, MOB1B, MPDZ, MPP1, MPP7, MPRIP, MPZL1, MSN, MTMR1, MTMR10, MTMR12, MTOR, MYL6, MYO18A, MYO1B, MYO1E, MYO9A, MYO9B, NCAM1, NCKAP1, NDRG1, NDRG3, NECTIN2, NEO1, NEXN, NF1, NF2, NHERF1, NHERF2, NHS, NHSL1, NHSL3
8. NIBAN2, NIP7, NMT2, NOTCH1, NOTCH2, NPTN, NSF, NUMB, NUMBL, OBSL1, OCLN, OSBPL3, OSBPL6, OXSR1, PACS1, PACSIN2, PAG1, PAK2, PAK6, PALD1, PALLD, PALM, PALM2AKAP2, PALS1, PALS2, PANX1, PARD3, PARD3B, PARD6B, PARD6G, PATJ, PCDH7, PCDH9, PCDHGB1, PDLIM1, PDLIM5, PEAK1, PHACTR2, PHACTR4, PHLDB1, PHLDB2, PHLPP1, PI4KA, PIK3CA, PIK3CB, PIK3R1, PIK3R2, PIK3R3, PIP4K2A, PIP5K1A
9. PKN1, PKN2, PKN3, PKP2, PKP4, PLCB1, PLCL2, PLEKHA1, PLEKHA5, PLEKHA6, PLEKHA7, PLEKHG3, PLEKHH2, PLEKHO2, PLK1, PLPP1, PLPP3, PLS1, PLXNA1, PLXNA2, PODXL, PPFIA1, PPFIBP1, PPP1R12A, PPP1R13B, PPP1R18, PPP1R9A, PPP1R9B, PRAG1, PRKD3, PROSER2, PRR5, PRRT4, PSD3, PSEN1, PTK2, PTK7, PTPN12, PTPN13, PTPN14, PTPRF, PTPRG, RAB10, RAB23, RAB35, RAF1, RAI14, RALA, RALBP1, RANBP9
10. RAP1A, RAP1B, RAP1GDS1, RAPGEF6, RAPH1, RASA3, RASAL2, RASSF7, RELL1, RFTN1, RHBDF2, RICTOR, RNF214, ROCK1, ROCK2, ROR2, RP2, RPL10, RPL9P8, RPS6KA1, RPS6KA3, RTKN, RTKN2, SBF1, SBF2, SCARB1, SCIN, SCRIB, SDC2, SDK1, SDK2, SEMA4D, SEMA6D, SEPTIN10, SEPTIN11, SEPTIN2, SEPTIN5, SEPTIN6, SEPTIN7, SEPTIN8, SFXN1, SH3BP4, SHB, SHISA2, SHOC2, SHROOM1, SHROOM3, SHTN1, SIPA1L3, SIRPA
11. SLC12A2, SLC12A7, SLC16A1, SLC16A10, SLC19A1, SLC1A3, SLC1A4, SLC1A5, SLC22A5, SLC25A3, SLC26A2, SLC26A6, SLC29A1, SLC29A2, SLC2A1, SLC30A1, SLC38A1, SLC38A2, SLC39A10, SLC39A14, SLC39A6, SLC3A2, SLC4A4, SLC4A7, SLC5A3, SLC6A15, SLC6A6, SLC6A8, SLC6A9, SLC7A1, SLC7A11, SLC7A2, SLC7A5, SLC7A6, SLCO3A1, SLCO4A1, SLK, SNAP23, SNAP25, SNTB1, SNX24, SORBS1, SORBS2, SOWAHC, SPAG1, SPRED2, SPRY2, SPRY4, SPTAN1, SPTBN1
12. SPTBN2, SRC, SRCIN1, STEAP2, STEAP3, STK10, STX3, STX4, STXBP3, STXBP5, SUSD5, SVIL, TAOK3, TBC1D10A, TC2N, TCF7L2, TENM3, TFRC, TIAM1, TIAM2, TMEM222, TMEM237, TMEM51, TMOD3, TNFRSF10B, TNIK, TNKS1BP1, TNS3, TPM1, TRIM9, TRPM4, TUBG1, TULP3, UBXN6, UNC5B, UPF3B, USP11, USP31, USP54, USP6NL, UTP23, UTRN, VAMP2, VAMP3, VANGL1, VANGL2, VASP, WASF1, WASF2, WASL
13. WDR20, WDR6, WIPF2, WLS, WWC1, XPR1, YES1, YKT6, YWHAB, YWHAE, YWHAH, YWHAZ, ZDHHC5, ZDHHC8, ZYX